Pathway figure: Transcriptomics of In Vitro Immune-Stimulated Hemocytes from the Manila Clam Ruditapes philippinarum Using High-Throughput Sequencing
Paper: Transcriptomics of In Vitro Immune-Stimulated Hemocytes from the Manila Clam Ruditapes philippinarum Using High-Throughput Sequencing. Rebeca Moreira, et al. PLoS One. 2012;7(4):e35009. PMC3334963, F7
Automatic matches of the figure's words to Homo sapiens gene names (unchecked): MYD88, BTK, IRAK4, TRAF3, TRAF6, TBK1, IRF5, IRF7, STAT1, IRF3, PIM1, TLR2

Caption: Red boxes indicate proteins identified in our 454 results and grey boxes the absent ones. Connectors finishing in a circle indicate inhibition. AKT: RAC-alpha serine/threonine-protein kinase = Protein kinase B; AP-1: Transcription factor AP-1 = Proto-oncogene c-Jun; BTK: Tyrosine-protein kinase BTK; Cath: Cathepsin; IFN-α/β R: Interferon alpha/beta receptor; IκB: Inhibitor of NF-κB; IKK-ε: Inhibitor of NF-κB kinase subunit epsilon; IRAK4: Interleukin-1 receptor-associated kinase 4; IRF: Interferon regulatory factor; MEKK: Mitogen-activated protein kinase kinase kinase; MKK: Mitogen-activated protein kinase kinase; MyD88: Myeloid differentiation primary response protein MyD88; NF-κB: Nuclear factor kappa B; PI3K: Phosphatidylinositol 3- kinase; PIM1: Proto-oncogene serine/threonine-protein kinase pim-1; Rac-1: Ras-related C3 botulinum toxin substrate 1; SOCS: Suppressor of cytokine signaling; SPRED: Sprouty-related, EVH1 domain-containing protein 2; Stat-1: signal transducer and activator of transcription 1; TBK1: TANK-binding kinase 1; TLR: Toll-like receptor; TRAF: TNF receptor-associated factor 3/6; TRAM: TIR domain-containing adapter molecule 2.
